Lysine-specific histone demethylase 1A (gene KDM1A, UniProt O60341, HMDBP08273, locus 1p36.12); also called BRAF35-HDAC complex protein BHC110, Flavin-containing amine oxidase domain-containing protein 2

Organism: Homo sapiens
EC: 1.14.11.-, 1.14.11.65, 1.14.99.66
Location: Nucleus
General function: Involved in oxidoreductase activity
Specific function: Histone demethylase that demethylates both 'Lys-4' (H3K4me) and 'Lys-9' (H3K9me) of histone H3, thereby acting as a coactivator or a corepressor, depending on the context. Acts by oxidizing the substrate by FAD to generate the corresponding imine that is subsequently hydrolyzed. Acts as a corepressor by mediating demethylation of H3K4me, a specific tag for epigenetic transcriptional activation. Demethylates both mono- (H3K4me1) and di-methylated (H3K4me2) H3K4me. May play a role in the repression of neuronal genes. Alone, it is unable to demethylate H3K4me on nucleosomes and requires the presence of RCOR1/CoREST to achieve such activity. Also acts as a coactivator of androgen receptor (ANDR)-dependent transcription, by being recruited to ANDR target genes and mediating demethylation of H3K9me, a specific tag for epigenetic transcriptional repression. The presence of PRKCB in ANDR-containing complexes, which mediates phosphorylation of 'Thr- 6' of histone H3 (H3T6ph), a specific tag that prevents demethylation H3K4me, prevents H3K4me demethylase activity of KDM1A. Demethylates di-methylated 'Lys-370' of p53/TP53 which prevents interaction of p53/TP53 with TP53BP1 and represses p53/TP53-mediated transcriptional activation. Demethylates and stabilizes the DNA methylase DNMT1. Required for gastrulation during embryogenesis
Domains: Amino_oxidase (PF01593), SWIRM (PF04433)

Associated metabolites:
FAD

Gene Ontology:
Component: nucleus; intracellular membrane-bounded organelle; membrane-bounded organelle; organelle
Function: fad or fadh2 binding; oxidoreductase activity; binding; catalytic activity; adenyl nucleotide binding; purine nucleoside binding; nucleoside binding
Process: protein amino acid demethylation; metabolic process; histone demethylation; regulation of transcription; protein amino acid dealkylation; post-translational protein modification; protein modification process; macromolecule modification; macromolecule metabolic process; oxidation reduction; biological regulation; regulation of biological process; regulation of metabolic process; regulation of macromolecule metabolic process; regulation of gene expression

References:
PMID 15489334, PMID 16710414, PMID 18669648, PMID 19690332, PMID 18691976, PMID 19369195, PMID 17081983, PMID 17974005, PMID 18220336, PMID 9628581, PMID 20228790, PMID 11102443, PMID 12493763, PMID 17805299, PMID 12032298, PMID 15620353, PMID 15811342, PMID 16140033, PMID 16079794, PMID 16079795, PMID 16223729, PMID 16885027, PMID 16956976, PMID 16531230